# Dephosphorylated mitogen-activated protein kinase FUS3 (Mitogen-activated protein kinase FUS3, FUS3, UniProt P16892)

Organism: Saccharomyces cerevisiae S288C
Modifications: Phosphate on FUS3
EC: 2.7.11.24

## Regulation
Tyrosine-protein phosphatase 2 inhibits (-) Dephosphorylated mitogen-activated protein kinase FUS3
Tyrosine-protein phosphatase 3 inhibits (-) Dephosphorylated mitogen-activated protein kinase FUS3
Tyrosine-protein phosphatase MSG5 inhibits (-) Dephosphorylated mitogen-activated protein kinase FUS3

## Function
Together with closely related KSS1, FUS3 is the final kinase in the signal transduction cascade regulating activation/repression of the mating and filamentation pathways, induced by pheromone and nitrogen/carbon limitation, respectively. Phosphorylated FUS3 activates the mating but suppresses the filamentation pathway, whereas activated KSS1 activates both pathways. Pheromone-activated FUS3 functions by inhibiting the binding of the transcriptional activator STE12 to filamentation specific genes while inducing its binding to and activity at mating specific genes. Non-activated FUS3 has a repressive effect on STE12 transcriptional activity. KSS1 can partially compensate for the lack of FUS3 but mating efficiency is reduced and the filamentation program is partially activated upon pheromone signaling. FUS3 phosphorylates STE7, STE5, FAR1, DIG1, DIG2 and STE12. - SGD